Pathway figure: Flux variability analysis of fermentation with and without iron reduction using NAD(P)H
Paper: Impact of iron reduction on the metabolism of Clostridium acetobutylicum . Cornelia List, et al. Environ Microbiol. 2019 Oct;21(10):3548-3563. PMC6852232, Figure 5
Possible Homo sapiens genes, matched automatically to the figure's text: WDTC1, MFAP1

Caption: Flux variability analysis of fermentation with and without iron reduction using NAD(P)H. The mean of flux values (in mmol gDW−1 h−1) from model‐based samples was used to calculate the ratio of fermentation with iron reduction divided by fermentation without iron reduction for the reactions of glycolysis, fermentation, citric acid cycle and the pentose phosphate pathway. Grey lines show reactions were no flux was present in the model and gaps in the values within the figure legend indicate that these range was not represented. Flux ranges greater than 1 show reactions with higher flux ranges in fermentation with iron reduction and those less than 1 show those with higher flux ranges in fermentation without iron reduction. [Color figure can be viewed at http://wileyonlinelibrary.com]
